MNXR110947: 2-alpha-D-glucosyl-D-glucose:phosphate beta-D-glucosyltransferase

Reaction: beta-D-glucose 1-phosphate + D-glucose = kojibiose + phosphate
Mass and charge balanced.
Compounds:
- beta-D-glucose 1-phosphate (MNXM1106066; chebi:57684), C6H11O9P, charge -2, SMILES O=P([O-])([O-])O[C@@H]1O[C@H](CO)[C@@H](O)[C@H](O)[C@H]1O
- D-glucose (MNXM1364061; chebi:4167), C6H12O6, charge 0, SMILES OC[C@H]1OC(O)[C@H](O)[C@@H](O)[C@@H]1O
- kojibiose (MNXM736546; chebi:142460), C12H22O11, charge 0, SMILES OC[C@H]1O[C@H](O[C@H]2C(O)O[C@H](CO)[C@@H](O)[C@@H]2O)[C@H](O)[C@@H](O)[C@@H]1O
- phosphate (MNXM9; chebi:43474), HO4P, charge -2, SMILES [H]OP(=O)([O-])[O-]
EC numbers: 2.4.1.230 (kojibiose phosphorylase)

The same reaction in each source database:
- KEGG R07264 (2-alpha-D-glucosyl-D-glucose:phosphate beta-D-glucosyltransferase): 2-alpha-D-Glucosyl-D-glucose + Orthophosphate <=> D-Glucose + beta-D-Glucose 1-phosphate
- MetaCyc 2.4.1.230-RXN: kojibiose + phosphate <=> D-glucopyranose + beta-D-glucopyranose 1-phosphate
- Rhea 11176: kojibiose + phosphate = beta-D-glucose 1-phosphate + D-glucose
- ModelSEED rxn05025 (2-alpha-D-glucosyl-D-glucose:phosphate beta-D-glucosyltransferase; R07264): Phosphate + 2-alpha-D-Glucosyl-D-glucose = D-Glucose + beta-D-Glucose 1-phosphate
